A KEGG ortholog group

Diseases:
Spondyloepimetaphyseal dysplasia (H02187)

Functional classification:
KEGG Orthology (KO) > Brite Hierarchies > Protein families: metabolism > Protein kinases
Enzymes > 2. Transferases > 2.7  Transferring phosphorus-containing groups > 2.7.11  Protein-serine/threonine kinases > 2.7.11.1  non-specific serine/threonine protein kinase
Protein kinases > Serine/threonine kinases: CAMK group > CAMKL family

Name of this ortholog: serine/threonine-protein kinase SIK3
KEGG ortholog K19009
Symbol: SIK3
EC: 2.7.11.1

Genes in model organisms:
Homo sapiens (human): SIK3
Mus musculus (house mouse): Sik3
Drosophila melanogaster (fruit fly): Sik3
Rattus norvegicus (rat): Sik3
Danio rerio (zebrafish): sik3

References:
Uebi T et al. Involvement of SIK3 in glucose and lipid homeostasis in mice. PLoS One 7:e37803 (2012) doi:10.1371/journal.pone.0037803
